Reaction: O2 + FAD + 2-Oxoglutarate <-> H2O + CO2 + Succinate + FADH2 (SABIO-RK)
MetaNetX Reaction: MNXR173017

Helicobacter pylori:
  O2 + 2-Oxoglutarate + FAD => H2O + FADH2 + Succinate + CO2; pH 7.4, 37 °C; Vmax 2.633e-07 ± 5e-09 mol s^-1 g^-1, Km(FAD) 0.00138 ± 9e-05 M, Km(2-Oxoglutarate) 0.0074 ± 0.0007 M
  2-Oxoglutarate + O2 + FAD => H2O + Succinate + FADH2 + CO2; pH 7.4, 37 °C; Vmax 9.133e-07 ± 7e-08 mol s^-1 g^-1, Km(2-Oxoglutarate) 0.0263 ± 0.0028 M, concentration(Coenzyme A) 0.002 M, Km(FAD) 0.0287 ± 0.00267 M
Also curated for: Helicobacter pylori EC - (PMID 10091606).